Data on one enzyme class from the literature (BRENDA) (part 1 of 2)

Avigad, G.; Alroy, Y.; Englard, S. Purification and properties of a nicotinamide adenine dinucleotide phosphate-linked aldohexose dehydrogenase from Gluconobacter cerinus (1968), J. Biol. Chem., 243, 1936-1941.
Organisms: Gluconobacter cerinus
Substrates and products: 2-amino-2-deoxy-D-mannose + NADP+ -> 2-amino-2-deoxy-D-mannono-1,5-lactone + NADPH; 2-deoxy-D-glucose + NADP+ -> 2-deoxy-D-glucono-1,5-lactone + NADPH + H+; D-glucose + NADP+ <=> D-glucono-1,5-lactone + NADPH + H+; D-mannose + NADP+ -> D-mannono-1,5-lactone + NADPH
Cofactors: NADP+; NADPH
Inhibitors (-): CuSO4; overview: sugars found to be neither substrates nor inhibitors; NADPH (competitive to NADP+); ZnSO4
KM: 0.012 mM for NADP+; 0.038 mM for NADPH; 1.8 mM for D-mannose (in 0.1 M Tris-buffer pH 8.0); 5.3 mM for D-glucose; 5.6 mM for D-mannose (in 0.1 M potassium phosphate pH 6.2); 29 mM for 2-amino-2-deoxy-D-mannose; 39 mM for 2-deoxy-D-glucose
Specific activity: 10.1 µmol/min/mg
pH optimum: 8 (in Tris-buffer)
pH range: 7.5-9 (broad range of optimal activity, in Tris-buffer consistently higher than that in phosphate-buffers)
Stability: freezing and thawing: significant loss of activity; lyophilization of dilute enzyme solutions, below 0.5 ng/ml, results in significant loss of activity
Storage: -20°C, 1 year; 4°C, pH 5.4 - pH 8.5, 8 weeks
Purification: partial

Avigad, G.; Englard, S. Aldohexose dehydrogenase from Gluconobacter cerinus-1 (1975), Methods Enzymol., 41, 142-147.
Organisms: Gluconobacter cerinus
Substrates and products: 2-amino-2-deoxy-D-mannose + NADP+ -> 2-amino-2-deoxy-D-mannono-1,5-lactone + NADPH; 2-deoxy-D-glucose + NADP+ -> 2-deoxy-D-glucono-1,5-lactone + NADPH + H+; D-glucose + NADP+ -> D-glucono-1,5-lactone + NADPH + H+; D-mannose + NADP+ -> D-mannono-1,5-lactone + NADPH
Cofactors: NADP+
Inhibitors (-): CuSO4; not: iodoacetate, N-ethylmaleimide, p-hydroxymercuribenzoate, 5,5'-dithiobis(2-nitrobenzate); ZnSO4
KM: 1.8 mM for D-mannose (in 0.1 M Tris-buffer pH 8.0); 5.3 mM for D-glucose; 5.6 mM for D-mannose (in 0.1 M potassium phosphate pH 6.2); 29 mM for 2-amino-2-deoxy-D-mannose; 39 mM for 2-deoxy-D-glucose
Specific activity: 10.1 µmol/min/mg
Stability: freezing and thawing: significant loss of activity; lyophilization of dilute enzyme solutions, below 0.5 ng/ml, results in significant loss of activity
Purification: partial

Adachi, O.; Matsushita, K.; Shinagawa, E.; Ameyama, M. Crystallization and characterization of NADP-dependent D-glucose dehydrogenase from Gluconobacter suboxydans (1980), Agric. Biol. Chem., 44, 301-308.
Organisms: Gluconobacter oxydans
Substrates and products: D-glucose + NADP+ <=> D-glucono-1,5-lactone + NADPH + H+ (4% of the reverse reaction when assayed with D-glucono-1,5-lactone and NADPH at neutral or weak alkaline pH); D-mannose + NADP+ -> D-mannono-1,5-lactone + NADPH
Cofactors: NADP+; NADPH
Inhibitors (-): Cu2+; Hg2+; Ni2+; p-chloromercuribenzoate; sulfhydryl reagents
KM: 0.01 mM for NADP+; 5 mM for D-glucose
Specific activity: 140 µmol/min/mg
Subunits: tetramer (4 * 40000, SDS-PAGE)
Molecular weight: 40000 Da (4 * 40000, SDS-PAGE); 153000 Da (gel filtration on Sephadex G-200)
pH optimum: 8.5-9 (in Tris-buffer)
Temperature optimum: 50 °C
Storage: 5°C, crystalline preparation in ammonium sulfate, 6 months
Purification: column chromatography on DEAE-Sephadex A-50 and affinty chromatography by blue-dextran Sepharose 4B

Buckmann, A.F.; Schmid, R. A different acceptance of adenine-modified NADP+ by NAD(P)+-dependent glucose dehydrogenase from Bacillus megatherium and strictly NADP+-dependent glucose dehydrogenase from Cryptococcus uniguttulatus (1991), Biotechnol. Appl. Biochem., 14, 104-113.
Organisms: Filobasidium uniguttulatum, Priestia megaterium
Substrates and products: D-glucose + 1,N6-ethanoadenine-NADP+ <=> D-glucono-1,5-lactone + 1,N6-ethanoadenine-NADPH [Priestia megaterium, Filobasidium uniguttulatum]; D-glucose + N1-(2-aminoethyl)-NADP+ <=> D-glucono-1,5-lactone + N1-(2-aminoethyl)-NADPH [Priestia megaterium, Filobasidium uniguttulatum]; D-glucose + N6-(2-aminoethyl)-NADP+ <=> D-glucono-1,5-lactone + N6-(2-aminoethyl)-NADPH [Priestia megaterium, Filobasidium uniguttulatum]; D-glucose + polyethylene glycol(MW 20000)-N6-(2-aminoethyl)-NADP+ <=> D-glucono-1,5-lactone + polyethylene glycol(MW 20000)-N6-(2-aminoethyl)-NADPH + H+ [Filobasidium uniguttulatum]; D-mannose + NADP+ -> D-mannono-1,5-lactone + NADPH [Filobasidium uniguttulatum]
Cofactors: 1,N6-ethanoadenine-NADP+ [Filobasidium uniguttulatum]; N1-(2-aminoethyl)-NADP+ [Filobasidium uniguttulatum]; N6-(2-aminoethyl)-NADP+ [Filobasidium uniguttulatum]; NADP+ [Filobasidium uniguttulatum]; polyethylene glycol(MW 20000)-N6-(2-aminoethyl)-NADP+ [Filobasidium uniguttulatum]
KM: 0.02 mM for NADP+ [Filobasidium uniguttulatum]; 0.03 mM for N6-(2-aminoethyl)-NADP+ [Filobasidium uniguttulatum]; 0.05 mM for 1,N6-ethanoadenine-NADP+ [Filobasidium uniguttulatum]; 0.07 mM for N1-(2-aminoethyl)-NADP+ [Filobasidium uniguttulatum]; 0.09 mM for polyethylene glycol(MW 20000)-N6-(2-aminoethyl)-NADP+ [Filobasidium uniguttulatum]

Kataoka, M.; Rohani, L.P.S.; Wada, M.; Kita, K.; Yanase, H.; Urabe, I.; Shimizu, S. Escherichia coli transformant expressing the glucose dehydrogenase gene from Bacillus megaterium as a cofactor regenerator in a chiral alcohol production system (1998), Biosci. Biotechnol. Biochem., 62, 167-169.
Organisms: Priestia megaterium
Cloning: overexpression in Escherichia coli JM109 for use as a cofactor regenerator

Johnsen, U.; Selig, M.; Xavier, K.B.; Santos, H.; Schonheit, P. Different glycolytic pathways for glucose and fructose in the halophilic archaeon Halococcus saccharolyticus (2001), Arch. Microbiol., 175, 52-61.
Organisms: Halococcus saccharolyticus
Substrates and products: D-glucose + NAD+ -> D-glucono-1,5-lactone + NADH; D-glucose + NADP+ <=> D-glucono-1,5-lactone + NADPH + H+
KM: 0.28 mM for NADP+; 2 mM for D-glucose; 4 mM for NAD+
Specific activity: 25 mU/mg at 37°C

Bonete, M.J.; Pire, C.; Llorca, F.I.; Camacho, M.L. Glucose dehydrogenase from the halophilic Archaeon Haloferax mediterranei: Enzyme purification, characterization and N-terminal sequence (1996), FEBS Lett., 383, 227-229.
Organisms: Haloferax mediterranei, Haloferax mediterranei DSM 1411
Substrates and products: beta-D-glucose + NAD+ -> ? (activity with NAD+ is 26% of the activity with NADP+) [Haloferax mediterranei, Haloferax mediterranei DSM 1411]; beta-D-glucose + NADP+ -> ? (activity with NAD+ is 26% of the activity with NADP+. The enzyme shows also activity with D-fucose and NADP+ (at 18% compared to the activity with beta-D-glucose and NADP+), with D-galactose and NADP+ (at 13% compared to the activity with beta-D-glucose and NADP+), with D-xylose and NAD+ (at 79% compared to the activity with beta-D-glucose and NADP+), with D-xylose and NADP+ (at 88% compared to the activity with beta-D-glucose and NADP+)) [Haloferax mediterranei, Haloferax mediterranei DSM 1411]
Cofactors: NAD+ (Km-value for NAD+ is 50fold higher than Km-value for NADP+) [Haloferax mediterranei]; NADP+ (Km-value for NAD+ is 50fold higher than Km-value for NADP+) [Haloferax mediterranei]
Metals and ions: KCl (the activity is dependent on the concentration of NaCl or KCl in the activity buffer, being optimal at 1.3 M) [Haloferax mediterranei]; Mg2+ (besides KCl/NaCl, the activity also depends on presence of bivalent cations. Mg2+ is more effective than Mg2+ or Ni2+) [Haloferax mediterranei]; Mn2+ (besides KCl/NaCl, the activity also depends on presence of bivalent cations. Mn2+ is less effective than Mg2+ and more effective than Ni2+) [Haloferax mediterranei]; NaCl (the activity is dependent on the concentration of NaCl or KCl in the activity buffer, being optimal at 1.3 M) [Haloferax mediterranei]; Ni2+ (besides KCl/NaCl, the activity also depends on presence of bivalent cations. Ni2+ is more effective than Mg2+ or Mn2+) [Haloferax mediterranei]
Inhibitors (-): EDTA (2 mM) [Haloferax mediterranei]
KM: 0.024 mM for NADP+ (pH 8.8, 40°C) [Haloferax mediterranei]; 1.2 mM for NAD+ (pH 8.8, 40°C) [Haloferax mediterranei]; 3.9 mM for beta-D-glucose (pH 8.8, 40°C) [Haloferax mediterranei]
Specific activity: 550 µmol/min/mg (pH 8.8, 40°C) [Haloferax mediterranei]
Subunits: dimer (2 * 53000, SDS-PAGE) [Haloferax mediterranei]
Molecular weight: 53000 Da (2 * 53000, SDS-PAGE) [Haloferax mediterranei]; 89000 Da (gel filtration) [Haloferax mediterranei]
Thermal stability: 65 °C (half-life: 56.8 h, in the presence of 3 M NaCl, stability decreases significantly with lower salt concentrations) [Haloferax mediterranei]
Storage: 4°C, stable for several months [Haloferax mediterranei]

Satoh, Y.; Tajima, K.; Tannai, H.; Munekata, M. Enzyme-catalyzed poly(3-hydroxybutyrate) synthesis from acetate with CoA recycling and NADPH regeneration in vitro (2003), J. Biosci. Bioeng., 95, 335-341.
Organisms: Cupriavidus necator
Application: synthesis (use of enzyme in enzyme-catalyzed synthesis system for poly(3-hydroxybutyrate), enzyme catalyzes regeneration of NADPH, system yields 5.6 mg of poly(3-hydroxybutyrate), in a 5 ml-reaction mixture)

Esclapez, J.; Britton, K.L.; Baker, P.J.; Fisher, M.; Pire, C.; Ferrer, J.; Bonete, M.J.; Rice, D.W. Crystallization and preliminary X-ray analysis of binary and ternary complexes of Haloferax mediterranei glucose dehydrogenase (2005), Acta Crystallogr. Sect. F, 61, 743-746.
Organisms: Haloferax mediterranei, Haloferax mediterranei DSM 1411
Substrates and products: beta-D-galactose + NADP+ -> D-galactono-1,5-lactone + NADPH [Haloferax mediterranei]
Cofactors: NADP+ [Haloferax mediterranei]
Activators (+): Zn2+ [Haloferax mediterranei]
Variants: D38C (crystallization of a range of binary and ternary complexes of the wild-type and a D38C mutant protein) [Haloferax mediterranei]
Subunits: dimer (2 * 19500) [Haloferax mediterranei]
Molecular weight: 19500 Da (2 * 19500) [Haloferax mediterranei]; 39000 Da [Haloferax mediterranei]
Crystal structure: hanging-drop vapour diffusion [Haloferax mediterranei]; hanging-drop vapour-diffusion method at 17°C, crystallization of a range of binary and ternary complexes of the wild-type and a D38C mutant protein. For most of the complexes, crystals belonging to space group I222 are obtained using sodium/potassium citrate as a precipitant. For the binary and non-productive ternary complexes with NADPH/Zn, it is necessary to replace the citrate with 2-methyl-2,4-pentanediol. Despite the radical change in conditions, the crystals thus formed are isomorphous [Haloferax mediterranei]

Schewe, H.; Kaup, B.A.; Schrader, J. Improvement of P450(BM-3) whole-cell biocatalysis by integrating heterologous cofactor regeneration combining glucose facilitator and dehydrogenase in E. coli (2008), Appl. Microbiol. Biotechnol., 78, 55-65.
Organisms: Priestia megaterium
Natural substrates and products: D-glucose + NADP+ -> D-glucono-1,5-lactone + NADPH + H+ (unphosphorylated glucose as substrate)
Variants: Escherichia coli strain expressing both recombinant glucose 1-dehydrogenase and a glucose facilitator for uptake of unphosphorylated glucose shows a nine times higher initial alpha-pinene oxide formation rate corresponding to a sixfold higher yield of 20 mg per g cell dry weight after 1.5 h and to a sevenfold increased alpha-pinene oxide yield in the presence of glucose compared to glucose-free conditions; introduction of both, GLF and GlcDH, in P450-overexpressing Escherichia coli should enable the cell to carry out a straightforward intracellular cofactor regeneration driven by externally added glucose. For the generation of recombinant Escherichia coli strains carrying two plasmids, these are transformed successively. Firstly, pZY507glf is transformed into Escherichia coli BL21 (DE3). Subsequently, competent cells are prepared from a positive transformant, and then pETDUETbm-3qm glcdh is transformed.
Cloning: expression in Escherichia coli BL21 (DE3) already heterologously overexpressing P450 BM-3 QM together with glucose facilitator (GLF) from Zymomonas mobilis; expression in Escherichia coli, together with a glucose facilitator from Zymomonas mobilis for uptake of unphosphorylated glucose
Application: industry (Optimizing whole-cell biocatalysts by integrating a recombinant intracellular NADPH regeneration system through co-expression of a glucose facilitator from Zymomonas mobilis for uptake of unphosphorylated glucose and a NADP+-dependent glucose dehydrogenase from Bacillus megaterium that oxidizes glucose to gluconolactone.); synthesis (Escherichia coli strain expressing both recombinant glucose 1-dehydrogenase and a glucose facilitator for uptake of unphosphorylated glucose shows a nine times higher initial alpha-pinene oxide formation rate corresponding to a sixfold higher yield of 20 mg per g cell dry weight after 1.5 h and to a sevenfold increased alpha-pinene oxide yield in the presence of glucose compared to glucose-free conditions)

Esclapez, J.; Pire, C.; Bautista, V.; Martinez-Espinosa, R.M.; Ferrer, J.; Bonete, M.J. Analysis of acidic surface of Haloferax mediterranei glucose dehydrogenase by site-directed mutagenesis (2007), FEBS Lett., 581, 837-842.
Organisms: Haloferax mediterranei
Substrates and products: D-glucose + NADP+ -> D-glucono-1,5-lactone + NADPH + H+
Cofactors: NADP+; NADPH
Activators (+): NaCl (triple mutant D172K/D216K/D344K shows its maximum activity in a buffer with 0.50-0.75 M NaCl while the wild type protein has its maximum activity with 1.5 M NaCl)
Inhibitors (-): KCl (at 40°C, half-life in 0.5 M KCl is 86 h for wild-type, and 114 h for mutant D172K/D216K/D344K, 95 h for mutant D172K, 117 h for mutant D216K, 114 h for mutant D344K. At 25°C, half-life in 0.5 M KCl is 506 h for wild-type, and 613 h for mutant D172K/D216K/D344K, 630 h for mutant D172K, 660 h for mutant D216K, 537 h for mutant D344K)
KM: 0.035 mM for NADP+ (wild-type); 0.035 mM for NADP+ (mutant D216K); 0.036 mM for NADP+ (mutant D172K); 0.046 mM for NADP+ (mutant D172K/D216K/D344K); 0.056 mM for NADP+ (mutant D344K); 1.8 mM for D-glucose (mutant D344K); 2.2 mM for D-glucose (mutant D216K); 2.4 mM for D-glucose (mutant D172K); 2.8 mM for D-glucose (wild-type); 3.2 mM for D-glucose (mutant D172K/D216K/D344K)
kcat: 0.00041 s-1 for D-glucose (mutant D216K); 0.00041 s-1 for D-glucose (mutant D344K); 0.00045 s-1 for D-glucose (mutant D172K); 0.00045 s-1 for D-glucose (mutant D172K/D216K/D344K); 0.00051 s-1 for D-glucose (wild-type)
Variants: D172K (mutation in surface residue, mutant protein is slightly less halotolerant than wild-type); D172K/D216K/D344K (mutation in surface residue, mutant protein is slightly less halotolerant than wild-type); D216K (mutation in surface residue, mutant protein is slightly less halotolerant than wild-type); D344K (mutation in surface residue, mutant protein is slightly less halotolerant than wild-type)

Sovic, D.; Lester, L.; Murray, E.; Cohenford, M. The utilization of bathocuproinedisulfonic acid as a reagent for determining D-glucose and D-galactose levels in glycoconjugates (2008), Bioorg. Chem., 36, 91-95.
Organisms: Pseudomonas fluorescens
Source tissue: commercial preparation
Application: analysis (method for determination of D-glucose- and D-galactose levels in glycoconjugates. The NAD(P)H produced from the enzymatic oxidation of the monosaccharides reacts with a CuSO4-bathocuproinedisulfonic acid reagent to produce a color complex absorbing maximally at 486 nm. With galactose dehydrogenase and glucose dehydrogenase serving as the model enzymes, reaction analysis gives a linear plot from 2.5 to 250 nmol of sugar. Method has been applicated to sugar released by acid hydrolysis from lactose, porcine submaxillary mucin and raffinose was quantified)

Pire, C.; Esclapez, J.; Diaz, S.; Perez-Pomares, F.; Ferrer, J.; Bonete, M. Alteration of coenzyme specificity in halophilic NAD(P)+ glucose dehydrogenase by site-directed mutagenesis (2009), J. Mol. Catal. B, 59, 261-265.
Organisms: Haloferax mediterranei
Substrates and products: beta-D-glucose + NAD+ -> D-glucono-1,5-lactone + NADH + H+ (the enzyme has a strong preference for NADP+ over NAD+); beta-D-glucose + NADP+ -> D-glucono-1,5-lactone + NADPH + H+ (the enzyme has a strong preference for NADP+ over NAD+); D-glucose + NAD(P)+ -> D-glucono-1,5-lactone + NAD(P)H + H+; D-glucose + NAD+ -> D-glucono-1,5-lactone + NADH + H+; D-glucose + NAD+ -> D-glucono-1,5-lactone + NADH; D-glucose + NADP+ -> D-glucono-1,5-lactone + NADPH
Cofactors: NAD+ (poor substrate for wild-type); NADP+; NADP+ (the Km value of the wild type enzyme is 11fold lower for NADP+ than for NAD+, indicating that the enzyme has a strong preference for NADP+)
Inhibitors (-): NAD(P)+; NAD+; NADP+
Ki: 0.09 mM for NADP+ (wild-type, pH 8.8, 40°C); 0.09 mM for NAD(P)+ (with NADP+ as coenzyme); 0.69 mM for NADP+ (mutant G206D, pH 8.8, 40°C); 1 mM for NAD+ (mutant G206D, pH 8.8, 40°C); 1.17 mM for NAD+ (mutant G206D/R207I, pH 8.8, 40°C); 1.3 mM for NADP+ (mutant R207I, pH 8.8, 40°C); 1.7 mM for NAD+ (mutant G206D/R207I/R208N, pH 8.8, 40°C); 2 mM for NAD+ (wild-type, pH 8.8, 40°C); 2 mM for NAD(P)+ (with NAD+ as coenzyme); 2.1 mM for NAD+ (mutant R207I, pH 8.8, 40°C)
KM: 0.035 mM for NADP+ (wild type enzyme); 0.035 mM for NAD(P)+ (with NADP+ as coenzyme); 0.035 mM for NADP+ (wild-type, pH 8.8, 40°C); 0.4 mM for NAD+ (wild type enzyme); 0.4 mM for NAD(P)+ (with NAD+ as coenzyme); 0.4 mM for NAD+ (wild-type, pH 8.8, 40°C); 0.49 mM for NAD+ (mutant enzyme G206D); 0.49 mM for NAD+ (mutant G206D, pH 8.8, 40°C); 1.3 mM for NAD+ (mutant enzyme G206D/R207I/R208N); 1.3 mM for NAD+ (mutant enzyme R207I); 1.3 mM for NAD+ (mutant G206D/R207I/R208N, pH 8.8, 40°C); 1.3 mM for NAD+ (mutant R207I, pH 8.8, 40°C); 1.7 mM for NADP+ (mutant enzyme R207I); 1.7 mM for NADP+ (mutant R207I, pH 8.8, 40°C); 2.6 mM for NADP+ (mutant enzyme G206D); 2.6 mM for NADP+ (mutant G206D, pH 8.8, 40°C); 2.7 mM for NAD+ (mutant enzyme G206D/R207I); 2.7 mM for NAD+ (mutant G206D/R207I, pH 8.8, 40°C); 2.8 mM for D-glucose (with NADP+ as coenzyme); 2.8 mM for D-glucose (wild-type, pH 8.8, 40°C); 12.9 mM for D-glucose (with NAD+ as coenzyme); 12.9 mM for D-glucose (cosubstrate NAD+, wild-type, pH 8.8, 40°C); 12.9 mM for beta-D-glucose (wild type enzyme, using NAD+ as cosubstrate); 15 mM for D-glucose (cosubstrate NAD+, mutant G206D, pH 8.8, 40°C); 15 mM for beta-D-glucose (mutant enzyme G206D, using NAD+ as cosubstrate); 24 mM for beta-D-glucose (mutant enzyme R207I, using NADP+ as cosubstrate); 24 mM for D-glucose (mutant R207I, pH 8.8, 40°C); 31.1 mM for beta-D-glucose (wild type enzyme, using NADP+ as cosubstrate); 32 mM for D-glucose (cosubstrate NAD+, mutant R207I, pH 8.8, 40°C); 32 mM for beta-D-glucose (mutant enzyme R207I, using NAD+ as cosubstrate); 52 mM for beta-D-glucose (mutant enzyme G206D, using NADP+ as cosubstrate); 52 mM for D-glucose (mutant G206D, pH 8.8, 40°C); 57 mM for D-glucose (cosubstrate NAD+, mutant G206D/R207I/R208N, pH 8.8, 40°C); 57 mM for beta-D-glucose (mutant enzyme G206D/R207I/R208N, using NAD+ as cosubstrate); 80 mM for D-glucose (cosubstrate NAD+, mutant G206D/R207I, pH 8.8, 40°C); 80 mM for beta-D-glucose (mutant enzyme G206D/R207I, using NAD+ as cosubstrate)
kcat: 0.047 s-1 for D-glucose (cosubstrate NAD+, mutant G206D/R207I/R208N, pH 8.8, 40°C); 0.072 s-1 for D-glucose (cosubstrate NAD+, mutant R207I, pH 8.8, 40°C); 0.2 s-1 for D-glucose (mutant R207I, pH 8.8, 40°C); 0.26 s-1 for D-glucose (cosubstrate NAD+, wild-type, pH 8.8, 40°C); 0.26 s-1 for D-glucose (mutant G206D, pH 8.8, 40°C); 0.5 s-1 for D-glucose (wild-type, pH 8.8, 40°C); 0.57 s-1 for D-glucose (cosubstrate NAD+, mutant G206D, pH 8.8, 40°C); 0.9 s-1 for D-glucose (cosubstrate NAD+, mutant G206D/R207I, pH 8.8, 40°C)
kcat/KM: 0.0000008 mM-1 s-1 for D-glucose (cosubstrate NAD+, mutant G206D/R207I/R208N, pH 8.8, 40°C); 0.000002 mM-1 s-1 for D-glucose (cosubstrate NAD+, mutant R207I, pH 8.8, 40°C); 0.000005 mM-1 s-1 for D-glucose (mutant G206D, pH 8.8, 40°C); 0.000008 mM-1 s-1 for D-glucose (mutant R207I, pH 8.8, 40°C); 0.000012 mM-1 s-1 for D-glucose (cosubstrate NAD+, mutant G206D/R207I, pH 8.8, 40°C); 0.00002 mM-1 s-1 for D-glucose (cosubstrate NAD+, wild-type, pH 8.8, 40°C); 0.000035 mM-1 s-1 for NAD+ (mutant G206D/R207I/R208N, pH 8.8, 40°C); 0.000038 mM-1 s-1 for D-glucose (cosubstrate NAD+, mutant G206D, pH 8.8, 40°C); 0.000055 mM-1 s-1 for NAD+ (mutant R207I, pH 8.8, 40°C); 0.0001 mM-1 s-1 for NADP+ (mutant G206D, pH 8.8, 40°C); 0.00012 mM-1 s-1 for NADP+ (mutant R207I, pH 8.8, 40°C); 0.00019 mM-1 s-1 for D-glucose (wild-type, pH 8.8, 40°C); 0.00033 mM-1 s-1 for NAD+ (mutant G206D/R207I, pH 8.8, 40°C); 0.00073 mM-1 s-1 for NAD+ (wild-type, pH 8.8, 40°C); 0.00112 mM-1 s-1 for NAD+ (mutant G206D, pH 8.8, 40°C); 0.015 mM-1 s-1 for NADP+ (wild-type, pH 8.8, 40°C)
Variants: G206D (less efficient with NADP+ than the wild type, 1.6fold increase in ratio kcat/Km for NAD+); G206D (prefers NAD+ over NADP+); G206D (the mutant is less efficient with NADP+ than the wild type enzyme, the relation kcat/KNAD+ is 1.6times higher than in the wild type, resulting in an enzyme that prefers NAD+ over NADP+); G206D/R207I (active only with NAD+); G206D/R207I (no activity with NADP+, highest reaction rate with cofactor NAD+ of all mutants tested); G206D/R207I (the mutant shows no activity with NADP+, when the coenzyme NAD+ is incubated with this double mutant, it reaches the highest kcat value, between 1.5 and 2times higher than the kcat of the wild type enzyme with NADP+, and between 3 and 4times higher than the kcat of the wild type with NAD+); G206D/R207I/R208N (active only with NAD+); G206D/R207I/R208N (no activity with NADP+); G206D/R207I/R208N (the mutant shows no activity with NADP+); R207I (less efficient with NAD+ or NADP+ than the wild-type enzyme); R207I (less efficient with NADP+ than the wild type); R207I (the mutant is less efficient with NADP+ than the wild type enzyme, shows an increase of 48times in Km value with NADP+ when compared with the wild type accompanied by a decrease in kcat, which clearly makes the R207I mutant less efficient in catalysis with NADP+, the R207I substitution also makes the enzyme less efficient with NAD+, with a decrease of 4 times in kcat/Km, this substitution also increases the Km for glucose)
Storage: 4°C, stable for weeks
Cloning: expressed as recombinant protein in Escherichia coli strain BL21(DE3); expressed in Escherichia coli BL21 (DE3) cells; expression as inclusion bodies in Escherichia coli

Baker, P.J.; Britton, K.L.; Fisher, M.; Esclapez, J.; Pire, C.; Bonete, M.J.; Ferrer, J.; Rice, D.W. Active site dynamics in the zinc-dependent medium chain alcohol dehydrogenase superfamily (2009), Proc. Natl. Acad. Sci. USA, 106, 779-784.
Organisms: Haloferax mediterranei
Substrates and products: beta-D-glucose + NADP+ -> D-glucono-1,5-lactone + NADPH + H+
Cofactors: NADP+
Metals and ions: Zn2+ (dependent on); Zn2+ (zinc is an important component of the catalytic centre)
Crystal structure: the structures of GlcDH in binary complexes with either NADP+/Zn2+ or NADPH/Zn2+, a ternary complex with NADP+/Zn2+/glucose, and a nonproductive ternary complex with NADP+/Zn2+ /gluconolactone are determined from isomorphous crystals, in the presence of zinc (1 mM) and either 5 mM NADP+, by using 1.4-1.6 M sodium citrate as the precipitant (in 100 mM HEPES, pH 7.0, and 2 M NaCl) or 5 mM NADPH, using 67-72% (w/v) 2-methyl-2,4-pentanediol as precipitant (in 100 mM HEPES, pH 7.5, and 2 M NaCl)

Ferrer, J.; Fisher, M.; Burke, J.; Sedelnikova, S.E.; Baker, P.J.; Gilmour, D.J.; Bonete, M.J.; Pire, C.; Esclapez, J.; Rice, D.W. Crystallization and preliminary X-ray analysis of glucose dehydrogenase from Haloferax mediterranei (2001), Acta Crystallogr. Sect. D, 57, 1887-1889.
Organisms: Haloferax mediterranei, Haloferax mediterranei DSM 1411
Crystal structure: hanging-drop vapour-diffusion method using sodium citrate as the precipitant. Two crystal forms representing the free enzyme and the binary complex with NADP+ grow under these conditions. Crystals of form I diffract to beyond 3.5 A resolution and belong to the hexagonal space group P622, with unit-cell parameters a = b = 89.1, c = 214.6 A, alpha = beta = 90°, gamma = 120°. Crystals of form II diffract to greater than 2.0 A and belong to the orthorhombic space group I222 or I212121, with unit-cell parameters a = 61.8, b = 110.9, c = 151.7 A, alpha = beta = gamma = 90° [Haloferax mediterranei]
Cloning: overexpressed in Escherichia coli [Haloferax mediterranei]

Sugii, T.; Akanuma, S.; Yagi S.; Yagyu, K.; Shimoda, Y.; Yamagishi, A. Characterization of the low-temperature activity of Sulfolobus tokodaii glucose-1-dehydrogenase mutants (2014), J. Biosci. Bioeng., 118, 367-371.
Organisms: Sulfurisphaera tokodaii, Sulfurisphaera tokodaii DSM 16993
Natural substrates and products: D-glucose + NADP+ -> D-glucono-1,5-lactone + NADPH + H+ [Sulfurisphaera tokodaii, Sulfurisphaera tokodaii DSM 16993]
Substrates and products: D-glucose + NADP+ -> D-glucono-1,5-lactone + NADPH + H+ (the enzyme prefers NADP+ over NAD+ as the cofactor. It shows a larger Km value for NAD+ (4.5 mM) than for NADP+ (0.12 mM) at 80°C. At 25°C the Km values are 0.069 mM for NAD+ and 0.0059 mM for NADP+) [Sulfurisphaera tokodaii, Sulfurisphaera tokodaii DSM 16993]
Cofactors: NADP+ [Sulfurisphaera tokodaii]; NADP+ (the enzyme prefers NADP+ over NAD+ as the cofactor. It shows a larger Km value for NAD+ (4.5 mM) than for NADP+ (0.12 mM) at 80°C. At 25°C the Km values are 0.069 mM for NAD+ and 0.0059 mM for NADP+) [Sulfurisphaera tokodaii]
KM: 0.00588 mM for NADP+ (pH 9.0, 25°C, wild-type enzyme) [Sulfurisphaera tokodaii]; 0.00588 mM for NADP+ (wild type enzyme, at pH 9.0 and 25°C) [Sulfurisphaera tokodaii]; 0.00876 mM for NADP+ (pH 9.0, 25°C, mutant enzyme V254I) [Sulfurisphaera tokodaii]; 0.00876 mM for NADP+ (mutant enzyme V254I, at pH 9.0 and 25°C) [Sulfurisphaera tokodaii]; 0.00927 mM for NADP+ (pH 9.0, 25°C, mutant enzyme I189V) [Sulfurisphaera tokodaii]; 0.00927 mM for NADP+ (mutant enzyme I189V, at pH 9.0 and 25°C) [Sulfurisphaera tokodaii]; 0.0286 mM for D-glucose (pH 9.0, 25°C, wild-type enzyme) [Sulfurisphaera tokodaii]; 0.0286 mM for D-glucose (wild type enzyme, at pH 9.0 and 25°C) [Sulfurisphaera tokodaii]; 0.0293 mM for D-glucose (pH 9.0, 25°C, mutant enzyme I189V) [Sulfurisphaera tokodaii]; 0.0293 mM for D-glucose (mutant enzyme I189V, at pH 9.0 and 25°C) [Sulfurisphaera tokodaii]; 0.0391 mM for D-glucose (pH 9.0, 25°C, mutant enzyme V254I) [Sulfurisphaera tokodaii]; 0.0391 mM for D-glucose (mutant enzyme V254I, at pH 9.0 and 25°C) [Sulfurisphaera tokodaii]; 0.109 mM for NADP+ (pH 9.0, 80°C, mutant enzyme I189V) [Sulfurisphaera tokodaii]; 0.109 mM for NADP+ (mutant enzyme I189V, at pH 9.0 and 80°C) [Sulfurisphaera tokodaii]; 0.117 mM for NADP+ (pH 9.0, 80°C, wild-type enzyme) [Sulfurisphaera tokodaii]; 0.118 mM for NADP+ (wild type enzyme, at pH 9.0 and 80°C) [Sulfurisphaera tokodaii]; 0.132 mM for NADP+ (pH 9.0, 80°C, mutant enzyme V254I) [Sulfurisphaera tokodaii]; 0.132 mM for NADP+ (mutant enzyme V254I, at pH 9.0 and 80°C) [Sulfurisphaera tokodaii]; 0.287 mM for D-glucose (pH 9.0, 80°C, wild-type enzyme) [Sulfurisphaera tokodaii]; 0.287 mM for D-glucose (wild type enzyme, at pH 9.0 and 80°C) [Sulfurisphaera tokodaii]; 0.314 mM for D-glucose (pH 9.0, 80°C, mutant enzyme I189V) [Sulfurisphaera tokodaii]; 0.314 mM for D-glucose (mutant enzyme I189V, at pH 9.0 and 80°C) [Sulfurisphaera tokodaii]; 0.457 mM for D-glucose (pH 9.0, 80°C, mutant enzyme V254I) [Sulfurisphaera tokodaii]; 0.457 mM for D-glucose (mutant enzyme V254I, at pH 9.0 and 80°C) [Sulfurisphaera tokodaii]
kcat: 0.0097 s-1 for NADP+ (mutant enzyme I189V, at pH 9.0 and 80°C) [Sulfurisphaera tokodaii]; 0.0097 s-1 for D-glucose (mutant enzyme I189V, at pH 9.0 and 80°C) [Sulfurisphaera tokodaii]; 0.0101 s-1 for NADP+ (wild type enzyme, at pH 9.0 and 80°C) [Sulfurisphaera tokodaii]; 0.0101 s-1 for D-glucose (wild type enzyme, at pH 9.0 and 80°C) [Sulfurisphaera tokodaii]; 0.0167 s-1 for NADP+ (mutant enzyme V254I, at pH 9.0 and 80°C) [Sulfurisphaera tokodaii]; 0.0167 s-1 for D-glucose (mutant enzyme V254I, at pH 9.0 and 80°C) [Sulfurisphaera tokodaii]; 0.085 s-1 for NADP+ (pH 9.0, 25°C, mutant enzyme I189V) [Sulfurisphaera tokodaii]; 0.085 s-1 for D-glucose (pH 9.0, 25°C, mutant enzyme I189V) [Sulfurisphaera tokodaii]; 0.085 s-1 for D-glucose (mutant enzyme I189V, at pH 9.0 and 25°C) [Sulfurisphaera tokodaii]; 0.0857 s-1 for NADP+ (mutant enzyme I189V, at pH 9.0 and 25°C) [Sulfurisphaera tokodaii]; 0.11 s-1 for NADP+ (pH 9.0, 25°C, wild-type enzyme) [Sulfurisphaera tokodaii]; 0.11 s-1 for D-glucose (pH 9.0, 25°C, wild-type enzyme) [Sulfurisphaera tokodaii]; 0.11 s-1 for NADP+ (wild type enzyme, at pH 9.0 and 25°C) [Sulfurisphaera tokodaii]; 0.11 s-1 for D-glucose (wild type enzyme, at pH 9.0 and 25°C) [Sulfurisphaera tokodaii]; 0.205 s-1 for NADP+ (pH 9.0, 25°C, mutant enzyme V254I) [Sulfurisphaera tokodaii]; 0.205 s-1 for D-glucose (pH 9.0, 25°C, mutant enzyme V254I) [Sulfurisphaera tokodaii]; 0.205 s-1 for NADP+ (mutant enzyme V254I, at pH 9.0 and 25°C) [Sulfurisphaera tokodaii]; 0.205 s-1 for D-glucose (mutant enzyme V254I, at pH 9.0 and 25°C) [Sulfurisphaera tokodaii]; 9.7 s-1 for NADP+ (pH 9.0, 80°C, mutant enzyme I189V) [Sulfurisphaera tokodaii]; 9.7 s-1 for D-glucose (pH 9.0, 80°C, mutant enzyme I189V) [Sulfurisphaera tokodaii]; 10.1 s-1 for NADP+ (pH 9.0, 80°C, wild-type enzyme) [Sulfurisphaera tokodaii]; 10.1 s-1 for D-glucose (pH 9.0, 80°C, wild-type enzyme) [Sulfurisphaera tokodaii]; 16.7 s-1 for NADP+ (pH 9.0, 80°C, mutant enzyme V254I) [Sulfurisphaera tokodaii]; 16.7 s-1 for D-glucose (pH 9.0, 80°C, mutant enzyme V254I) [Sulfurisphaera tokodaii]
kcat/KM: 0.092 mM-1 s-1 for NADP+ (pH 9.0, 25°C, mutant enzyme I189V) [Sulfurisphaera tokodaii]; 0.092 mM-1 s-1 for NADP+ (mutant enzyme I189V, at pH 9.0 and 25°C) [Sulfurisphaera tokodaii]; 0.126 mM-1 s-1 for NADP+ (pH 9.0, 80°C, mutant enzyme V254I) [Sulfurisphaera tokodaii]; 0.126 mM-1 s-1 for NADP+ (mutant enzyme V254I, at pH 9.0 and 80°C) [Sulfurisphaera tokodaii]; 0.186 mM-1 s-1 for NADP+ (pH 9.0, 25°C, wild-type enzyme) [Sulfurisphaera tokodaii]; 0.186 mM-1 s-1 for NADP+ (wild type enzyme, at pH 9.0 and 25°C) [Sulfurisphaera tokodaii]; 0.234 mM-1 s-1 for NADP+ (pH 9.0, 25°C, mutant enzyme V254I) [Sulfurisphaera tokodaii]; 0.234 mM-1 s-1 for NADP+ (mutant enzyme V254I, at pH 9.0 and 25°C) [Sulfurisphaera tokodaii]; 0.31 mM-1 s-1 for D-glucose (pH 9.0, 80°C, mutant enzyme I189V) [Sulfurisphaera tokodaii]; 0.31 mM-1 s-1 for D-glucose (mutant enzyme I189V, at pH 9.0 and 80°C) [Sulfurisphaera tokodaii]; 0.351 mM-1 s-1 for D-glucose (pH 9.0, 80°C, wild-type enzyme) [Sulfurisphaera tokodaii]; 0.351 mM-1 s-1 for D-glucose (wild type enzyme, at pH 9.0 and 80°C) [Sulfurisphaera tokodaii]; 0.365 mM-1 s-1 for D-glucose (pH 9.0, 80°C, mutant enzyme V254I) [Sulfurisphaera tokodaii]; 0.365 mM-1 s-1 for D-glucose (mutant enzyme V254I, at pH 9.0 and 80°C) [Sulfurisphaera tokodaii]; 0.863 mM-1 s-1 for NADP+ (pH 9.0, 80°C, wild-type enzyme) [Sulfurisphaera tokodaii]; 0.863 mM-1 s-1 for NADP+ (wild type enzyme, at pH 9.0 and 80°C) [Sulfurisphaera tokodaii]; 0.893 mM-1 s-1 for NADP+ (pH 9.0, 80°C, mutant enzyme I189V) [Sulfurisphaera tokodaii]; 0.893 mM-1 s-1 for NADP+ (mutant enzyme I189V, at pH 9.0 and 80°C) [Sulfurisphaera tokodaii]; 2.91 mM-1 s-1 for D-glucose (pH 9.0, 25°C, mutant enzyme I189V) [Sulfurisphaera tokodaii]; 2.91 mM-1 s-1 for D-glucose (mutant enzyme I189V, at pH 9.0 and 25°C) [Sulfurisphaera tokodaii]; 3.82 mM-1 s-1 for D-glucose (pH 9.0, 25°C, wild-type enzyme) [Sulfurisphaera tokodaii]; 3.82 mM-1 s-1 for D-glucose (wild type enzyme, at pH 9.0 and 25°C) [Sulfurisphaera tokodaii]; 5.25 mM-1 s-1 for D-glucose (pH 9.0, 25°C, mutant enzyme V254I) [Sulfurisphaera tokodaii]; 5.25 mM-1 s-1 for D-glucose (mutant enzyme V254I, at pH 9.0 and 25°C) [Sulfurisphaera tokodaii]
Variants: I189V (the mutant has decreased kcat and kcat/Km values at both 25°C and 80°C compared to the wild type enzyme) [Sulfurisphaera tokodaii]; V254I (mutant has improved kcat and kcat/Km values at both 25°C and 80°C. The thermal stability of the mutant enzyme was comparable to that of the wild-type enzyme. Calculation of the energetic contribution of the V254I mutation for the dehydrogenase reaction reveals that the mutation destabilizes the enzyme-NADPD-glucose ternary complex and reduces the transition-state energy, thus enhancing catalysis) [Sulfurisphaera tokodaii]; V254I (the mutant has improved kcat and kcat/Km values at both 25°C and 80°C compared to the wild type enzyme) [Sulfurisphaera tokodaii]
pH optimum: 9 (assay at) [Sulfurisphaera tokodaii]
Cloning: expressed in Escherichia coli Rosetta2 (DE3) cells [Sulfurisphaera tokodaii]; expression in Escherichia coli [Sulfurisphaera tokodaii]
Purification: HiTrapQ column chromatography and Resource-phenyl column chromatography [Sulfurisphaera tokodaii]

Enzyme: EC 1.1.1.119: glucose 1-dehydrogenase (NADP+).
Synonyms: beta-D-glucose: NAD(P) 1-oxidoreductase, dehydrogenase, glucose (nicotinamide adenine dinucleotide phosphate), GDH, GlcDH, GlcDH 2, glucose dehydrogenase, glucose-1-DH, halophilic glucose dehydrogenase, Hm GDH, NAD(P)+ glucose dehydrogenase, NADP-dependent glucose dehydrogenase, NADP-glucose-1-dehydrogenase, NADP-linked aldohexose dehydrogenase, nicotinamide adenine dinucleotide phosphate-linked aldohexose dehydrogenase, STK_17040
BRENDA pathways: Entner Doudoroff pathway
KEGG pathways: Biosynthesis of secondary metabolites; Galactose metabolism; Microbial metabolism in diverse environments; Pentose phosphate pathway
MetaCyc pathways: Entner-Doudoroff pathway II (non-phosphorylative); Entner-Doudoroff pathway III (semi-phosphorylative)
Adachi 1980, Protein: IFO 12528
Bonete 1996, Protein: gdh (Q977U7) [Haloferax mediterranei, Haloferax mediterranei DSM 1411]
Satoh 2003, Protein: recombinant enzyme, enzyme-based synthesis system for poly(3-hydroxybutyrate)
Esclapez 2005, Protein: gdh (Q977U7) (strain ATCC 33500/R4) [Haloferax mediterranei]; gdh (Q977U7) [Haloferax mediterranei DSM 1411]
Esclapez 2005, Names used: GlcDH [Haloferax mediterranei]; glucose dehydrogenase [Haloferax mediterranei]
Schewe 2008, Protein: expression in Escherichia coli BL21 (DE3) already heterologously overexpressing P450 BM-3 QM together with glucose facilitator (GLF) from Zymomonas mobilis
Schewe 2008, Names used: GlcDH 2; glucose dehydrogenase
Pire 2009, Protein: gdh (Q977U7)
Pire 2009, Names used: beta-D-glucose: NAD(P) 1-oxidoreductase; GDH; halophilic glucose dehydrogenase; Hm GDH; NAD(P)+ glucose dehydrogenase
Baker 2009, Protein: gdh (Q977U7) (gdh (Q977U7): extremely halophilic archaeon)
Baker 2009, Names used: GlcDH; glucose dehydrogenase
Ferrer 2001, Protein: gdh (Q977U7) [Haloferax mediterranei, Haloferax mediterranei DSM 1411]
Sugii 2014, Protein: ST1710 (Q96ZY1), gdh (Q96ZY7) [Sulfurisphaera tokodaii]; gdh (Q96ZY7) [Sulfurisphaera tokodaii DSM 16993]
Sugii 2014, Names used: GDH [Sulfurisphaera tokodaii]; glucose-1-dehydrogenase [Sulfurisphaera tokodaii]; NAD(P)-dependent GDH [Sulfurisphaera tokodaii]; nicotinamide adenine dinucleotide (phosphate)-dependent glucose-1-dehydrogenase [Sulfurisphaera tokodaii]; STK_17040 (locus name) [Sulfurisphaera tokodaii]